Ortholog: outer membrane protein B
KEGG ortholog K08719
Symbol: porB
